6 reactions in ModelSEED biochemistry, ordered through shared intermediates.

1. L-lysine carboxy-lyase (cadaverine-forming) (rxn00322): L-Lysine + H+ => CO2 + Cadaverine. EC 4.1.1.18
2. RXN-10995.c (rxn21294): O2 + H+ + Cadaverine => H2O + 1-amino-5-hydroxyaminopentane
3. RXN-10996.c (rxn21295): Succinyl-CoA + 1-amino-5-hydroxyaminopentane <=> CoA + 3-[(5-aminopentyl)hydroxycarbamoyl] propanoate
4. RXN-11001.c (rxn21301): ATP + 2 3-[(5-aminopentyl)hydroxycarbamoyl] propanoate + N-(5-aminopentyl)-N-hydroxyacetamide <=> H2O + PPi + AMP + H+ + Deferoxamine
5. RXN-10999.c (rxn21298): Acetyl-CoA + 1-amino-5-hydroxyaminopentane <=> CoA + N-(5-aminopentyl)-N-hydroxyacetamide
6. unnamed reaction (rxn46965): O2 + Cadaverine + Donor-H2 <=> H2O + H+ + Acceptor + 1-amino-5-hydroxyaminopentane

These steps belong to the MetaCyc pathway desferrioxamine B biosynthesis.
Classes: Siderophore Biosynthesis; Secondary Metabolite Biosynthesis
Contains: L-lysine degradation I